1,1-diethyl-2-hydroxy-2-nitrosohydrazine
Homo sapiens, Comparative Toxicogenomics Database, MeSH C084012

1,1-diethyl-2-hydroxy-2-nitrosohydrazine results in increased expression of protein:
- CALCA (PMID 16996168)

Interactions in context:
- 1,1-diethyl-2-hydroxy-2-nitrosohydrazine results in increased activity of [GUCY1A1 protein binds to GUCY1B1 protein] (PMID 22171090)
- 1H-(1,2,4)oxadiazolo(4,3-a)quinoxalin-1-one inhibits the reaction [1,1-diethyl-2-hydroxy-2-nitrosohydrazine results in increased activity of [GUCY1A1 protein binds to GUCY1B1 protein]] (PMID 22171090)
- dicyanocobinamide inhibits the reaction [1,1-diethyl-2-hydroxy-2-nitrosohydrazine results in increased activity of [GUCY1A1 protein binds to GUCY1B1 protein]] (PMID 22171090)
- Polysorbates inhibits the reaction [1,1-diethyl-2-hydroxy-2-nitrosohydrazine results in increased activity of [GUCY1A1 protein binds to GUCY1B1 protein]] (PMID 22171090)
- potassium ferricyanide inhibits the reaction [1,1-diethyl-2-hydroxy-2-nitrosohydrazine results in increased activity of [GUCY1A1 protein binds to GUCY1B1 protein]] (PMID 22171090)

Effects on cell and tissue processes:
- 1,1-diethyl-2-hydroxy-2-nitrosohydrazine results in increased positive regulation of guanylate cyclase activity, in Mammary Glands, Human, Cell Line, Tumor (PMID 22171090)
